Elongation of fatty acids protein 1 (ELO1, YJL196C, UniProt P39540)

Organism: Saccharomyces cerevisiae S288C
EC: 2.3.1.199
Location: Membrane; Multi-pass membrane protein (Potential)
General function: Involved in fatty acid elongase activity
Specific function: May be a membrane bound enzyme involved in the highly specific elongation of saturated 14-carbon fatty acids (14:0) to 16-carbon species (16:0)

Pathways
Biosynthesis of unsaturated fatty acids (PW002403); Biosynthesis of unsaturated fatty acids (ec01040)

Reactions
Palmityl-CoA + malonyl-CoA + hydron => Carbon dioxide + 3-oxooctadecanoyl-CoA + Coenzyme A
Eicosanoyl-CoA + malonyl-CoA + hydron => Coenzyme A + Carbon dioxide + 3-oxodocosanoyl-CoA
Docosanoyl-CoA + malonyl-CoA + hydron => Coenzyme A + Carbon dioxide + 3-oxotetracosanoyl-CoA
stearoyl-CoA + hydron + malonyl-CoA => 3-oxoicosanoyl-CoA + Coenzyme A + Carbon dioxide
Tetracosanoyl-CoA + malonyl-CoA + hydron => Coenzyme A + Carbon dioxide + 3-oxohexacosanoyl-CoA
lauric acid + hydron + malonyl-CoA + oxygen + NADPH => NADP + Carbon dioxide + Myristoleic acid + Coenzyme A + water
hydron + myristic acid + malonyl-CoA + oxygen + NADPH => NADP + Carbon dioxide + Coenzyme A + palmitoleic acid + water
hydron + malonyl-CoA + oxygen + NADPH + Palmitic acid => NADP + Carbon dioxide + Coenzyme A + Oleic acid + water

Metabolites
Coenzyme A; Palmitic acid; 4-Phospho-L-aspartic acid; Palmityl-CoA; NADPH; NADP; 3-oxooctadecanoyl-CoA; malonyl-CoA; stearoyl-CoA; lauric acid; myristic acid; Myristoleic acid; palmitoleic acid; 3-oxoicosanoyl-CoA; 3-oxodocosanoyl-CoA; 3-oxotetracosanoyl-CoA; hydron; water; oxygen; Tetracosanoyl-CoA; Carbon dioxide; 3-oxohexacosanoyl-CoA; Eicosanoyl-CoA; Docosanoyl-CoA

Gene Ontology
Component: cell part; membrane part; intrinsic to membrane; integral to membrane

References
PMID 8702485, PMID 7754713, PMID 8641269, PMID 14562106, PMID 16847258